Curated chemical-gene interactions, Comparative Toxicogenomics Database
Organism: Pangasianodon hypophthalmus

Interactions in context:
- [the compound results in increased abundance of Arsenic] which results in decreased activity of ACHE protein (PMID 31301545)
- [the compound results in increased abundance of Arsenic] which results in increased activity of CAT protein (PMID 31301545)
- [the compound results in increased abundance of Arsenic] which results in increased activity of G6PD protein (PMID 31301545)
- [the compound results in increased abundance of Arsenic] which results in increased activity of GPT protein (PMID 31301545)

Effects on cell and tissue processes:
- [the compound results in increased abundance of Arsenic] which results in decreased ATP hydrolysis activity, in Liver (PMID 31301545)
- [the compound results in increased abundance of Arsenic] which results in decreased ATP hydrolysis activity, in Gills (PMID 31301545)
- [the compound results in increased abundance of Arsenic] which results in increased glutathione transferase activity, in Liver (PMID 31301545)
- [the compound results in increased abundance of Arsenic] which results in increased glutathione transferase activity, in Kidney (PMID 31301545)
- [the compound results in increased abundance of Arsenic] which results in increased glutathione transferase activity, in Brain (PMID 31301545)
- [the compound results in increased abundance of Arsenic] which results in increased lactate dehydrogenase activity, in Muscles (PMID 31301545)
- [the compound results in increased abundance of Arsenic] which results in increased lactate dehydrogenase activity, in Liver (PMID 31301545)
- [the compound results in increased abundance of Arsenic] which results in increased lactate dehydrogenase activity, in Gills (PMID 31301545)
- [the compound results in increased abundance of Arsenic] which results in increased lactate dehydrogenase activity, in Kidney (PMID 31301545)
- [the compound results in increased abundance of Arsenic] which results in increased L-aspartate:2-oxoglutarate aminotransferase activity, in Muscles (PMID 31301545)
- [the compound results in increased abundance of Arsenic] which results in increased L-aspartate:2-oxoglutarate aminotransferase activity, in Liver (PMID 31301545)
- [the compound results in increased abundance of Arsenic] which results in increased L-aspartate:2-oxoglutarate aminotransferase activity, in Gills (PMID 31301545)
- [the compound results in increased abundance of Arsenic] which results in increased L-aspartate:2-oxoglutarate aminotransferase activity, in Kidney (PMID 31301545)
- [the compound results in increased abundance of Arsenic] which results in increased malate dehydrogenase activity, in Muscles (PMID 31301545)
- [the compound results in increased abundance of Arsenic] which results in increased malate dehydrogenase activity, in Liver (PMID 31301545)
- [the compound results in increased abundance of Arsenic] which results in increased malate dehydrogenase activity, in Gills (PMID 31301545)
- [the compound results in increased abundance of Arsenic] which results in increased malate dehydrogenase activity, in Kidney (PMID 31301545)
- [the compound results in increased abundance of Arsenic] which results in increased superoxide dismutase activity, in Liver (PMID 31301545)
- [the compound results in increased abundance of Arsenic] which results in increased superoxide dismutase activity, in Gills (PMID 31301545)
- [the compound results in increased abundance of Arsenic] which results in increased superoxide dismutase activity, in Brain (PMID 31301545)
- [the compound results in increased abundance of Arsenic] which results in increased superoxide dismutase activity, in Kidney (PMID 31301545)

Compound: arsenite (MeSH C015001)
